Organism: Homo sapiens
Source: miRTarBase
Content: experimentally tested microRNA to target interactions; genes are those of the organism named

Repressed targets with strong evidence (4):
- G3BP1 (G3BP stress granule assembly factor 1): Luciferase reporter assay, Western blotting, qRT-PCR, Immunohistochemistry (IHC), in vitro cullelar assays, Flow cytometry, RNA pull down assay (site UUCUAUUUUGUUAUGGUUCUCU); PMID 35857217
- FXN (frataxin): Luciferase reporter assay; PMID 23382970
- PTGS2 (prostaglandin-endoperoxide synthase 2): 5RACE, Next Generation Sequencing (NGS), qRT-PCR, Western blot (site CUUAUAAAAAGGAAGGUUCUCU, GUCACA-UGGGCUUGGUUUUCA); PMID 23999091
- MAP3K8 (mitogen-activated protein kinase kinase kinase 8): Flow, Immunohistochemistry, Luciferase reporter assay, Microarray, qRT-PCR, Western blot; PMID 27835990

Weak evidence from CLASH, PMID 23622248 (3):
- H4C2 (H4 clustered histone 2)
- PGAM1 (phosphoglycerate mutase 1)
- VAC14 (VAC14 component of PIKFYVE complex)

Weak evidence from HITS-CLIP, PMID 19536157 (5):
HLA-DRB5 DFFB CYBRD1 DGCR6L MYLK

Weak evidence from HITS-CLIP, PMID 23313552 (5):
- APOL6 (apolipoprotein L6)
- CCDC120 (coiled-coil domain containing 120)
- GNL3L (G protein nucleolar 3 like)
- NDUFS5 (NADH:ubiquinone oxidoreductase subunit S5)
- ZNF562 (zinc finger protein 562)

Weak evidence from HITS-CLIP, PMID 23824327 (6):
- ENTPD5 (ectonucleoside triphosphate diphosphohydrolase 5)
- HORMAD2 (HORMA domain containing 2)
- MDN1 (midasin AAA ATPase 1)
- MRPS16 (mitochondrial ribosomal protein S16)
- TLL1 (tolloid like 1)
- ZNF629 (zinc finger protein 629)

Weak evidence from HITS-CLIP, PMID 27418678 (1):
GFRA1

Weak evidence from PAR-CLIP, PMID 20371350 (6):
BTN2A2, FANCF, LBR, LSM4, RAB40C, SERBP1

Weak evidence from PAR-CLIP, PMID 21572407 (9):
- ARL8A (ARF like GTPase 8A)
- ATP13A3 (ATPase 13A3)
- CCDC83 (coiled-coil domain containing 83)
- DECR1 (2,4-dienoyl-CoA reductase 1)
- MOSMO (modulator of smoothened)
- PMAIP1 (phorbol-12-myristate-13-acetate-induced protein 1)
- TMEM101 (transmembrane protein 101)
- TMEM167A (transmembrane protein 167A)
- ZNF260 (zinc finger protein 260)

Weak evidence from PAR-CLIP, PMID 22012620 (3):
- MED28 (mediator complex subunit 28)
- PLEKHG5 (pleckstrin homology and RhoGEF domain containing G5)
- USP48 (ubiquitin specific peptidase 48)

Weak evidence from PAR-CLIP, PMID 22100165 (4):
TMT1A, ESD, SERPINA4, PARD6B

Weak evidence from PAR-CLIP, PMID 22291592 (1):
CD300LB

Weak evidence from PAR-CLIP, PMID 23446348 (3):
- TLCD5 (TLC domain containing 5)
- KLHL42 (kelch like family member 42)
- PPWD1 (peptidylprolyl isomerase domain and WD repeat containing 1)

Weak evidence from PAR-CLIP, PMID 23592263 (13):
- COPA (coat protein complex I subunit alpha)
- NUAK2 (NUAK family kinase 2)
- BCL7B (BAF chromatin remodeling complex subunit BCL7B)
- IPPK (inositol-pentakisphosphate 2-kinase)
- NACC1 (nucleus accumbens associated 1)
- TMPRSS5 (transmembrane serine protease 5)
- MICAL2 (microtubule associated monooxygenase, calponin and LIM domain containing 2)
- TSN (translin)
- HAAO (3-hydroxyanthranilate 3,4-dioxygenase)
- PPP1R11 (protein phosphatase 1 regulatory inhibitor subunit 11)
- PLEKHA3 (pleckstrin homology domain containing A3)
- SHCBP1 (SHC binding and spindle associated 1)
- KCTD15 (potassium channel tetramerization domain containing 15)

Weak evidence from PAR-CLIP, PMID 26701625 (6):
BRWD1, KDM6B, POM121C, RAB1B, RNASEL, SEC61A1

Weak evidence from PAR-CLIP, PMID 27292025 (3):
GPRIN2 MREG SLC10A3

microRNA: hsa-miR-589-5p
